Organism: Plasmodium falciparum
Source: iPTMnet
Note: the organism is that of the substrates

Substrates (phosphorylation sites) (1):
- eIF2alpha (eukaryotic translation initiation factor 2 subunit alpha): S59 (UniProt); PMID 19435497

Enzyme: eIK2
